Pathway: L-threonine degradation via oxydo-reductase pathway
Organism: Burkholderia ambifaria (strain ATCC BAA-244 / DSM 16087 / CCUG 44356 / LMG 19182 / AMMD) (Burkholderia cepacia (strain AMMD))

Class: Amino-acid degradation

Sub-pathway: glycine from L-threonine
Step 1 of 2: L-threonine 3-dehydrogenase, gene tdh (Bamb_4973), UniProt Q0B5Q1, EC 1.1.1.103
  L-threonine + NAD(+) = (2S)-2-amino-3-oxobutanoate + NADH + H(+) [RHEA:13161]
  Cofactors: Zn(2+)
  Location: Cytoplasm
  Evidence for the pathway: by sequence model
